Lipoprotein biosynthesis (signal peptide cleavage) in Salmonella arizonae (strain ATCC BAA-731 / CDC346-86 / RSK2980)

Class: Protein modification

Member: Lipoprotein signal peptidase, gene lspA (SARI_02947), UniProt A9MR45, EC 3.4.23.36
  Release of signal peptides from bacterial membrane prolipoproteins. Hydrolyzes -Xaa-Yaa-Zaa-|-(S,diacylglyceryl)Cys-, in which Xaa is hydrophobic (preferably Leu), and Yaa (Ala or Ser) and Zaa (Gly or Ala) have small, neutral side chains.
  Location: Cell inner membrane; Multi-pass membrane protein
  Evidence for the pathway: by sequence model
